Ripk1 (MGI:MGI:108212)
GO-CAM causal activity model. Organism: Mus musculus.

Annotated activities:
- Ripk1 acts causally upstream of or within necroptotic process [genetic interaction: PMID 21052097]
- Ripk1 acts causally upstream of or within ripoptosome assembly involved in necroptotic process [genetic interaction: PMID 21052097]
- Ripk1 acts causally upstream of or within necroptotic process (occurs in fibroblast) [genetic interaction: PMID 19498109]
- Ripk1 acts causally upstream of or within negative regulation of extrinsic apoptotic signaling pathway [genetic interaction: PMID 22089168]
- Ripk1 acts causally upstream of or within regulation of reactive oxygen species metabolic process [mutant phenotype: PMID 21052097]
- Ripk1 acts causally upstream of or within positive regulation of extrinsic apoptotic signaling pathway [genetic interaction: PMID 19498109]
- Ripk1 acts causally upstream of or within positive regulation of canonical NF-kappaB signal transduction [mutant phenotype: PMID 22089168]
- Ripk1 acts causally upstream of or within obsolete positive regulation of transferase activity (input Pygl) [genetic interaction: PMID 19498109]
- Ripk1 has protein binding; input Peli1 [physical interaction: PMID 19734906]
- Ripk1 has protein binding; input Tnfrsf1a [physical interaction: PMID 17702576]
- Ripk1 has protein binding; input Peli3 [physical interaction: PMID 24113711]
- Ripk1 has protein binding; input Optn [physical interaction: PMID 17702576]
- Ripk1 has protein binding [physical interaction: PMID 17702576]
- Ripk1 has protein kinase activity [sequence orthology: PMID 15001576]